Pathway figure: Potential mechanism of cells dysfunctions that S1P may stimulus S1PR1/3 coupled GAi/GAs conversion and the regulation of GE
Paper: Anti-Inflammatory Effect of Geniposide on Regulating the Functions of Rheumatoid Arthritis Synovial Fibroblasts via Inhibiting Sphingosine-1-Phosphate Receptors1/3 Coupling Gαi/Gαs Conversion. Rong-hui Wang, et al. Front Pharmacol. 2020;11:584176. PMC7753157, F8

Caption: The potential mechanism of cells dysfunctions that S1P may stimulus S1PR1/3 coupled Gαi/Gαs conversion and the regulation of GE. S1P binds to the ligand S1PR1/3, resulting in an imbalance in the conversion of Gαi and Gαs and inducing an inflammatory response. Meanwhile, it mediates the activation of the downstream signal pathway AC/cAMP and protein ERK1/2, which leads to the dysfunctions of FLSs. GE exerts regulation by blocking S1PR1/3 coupling Gαi/Gαs conversion, restoring the dynamic balance of Gαi and Gαs protein and anti-/pro-inflammatory factors.
